EBNA1+UBC
Organism: Homo sapiens
Identifier: complex of P03211_P0CG48

Regulation collected from pathway and interaction resources:
- ADRM1+PSMA1+PSMA2+PSMA3+PSMA4+PSMA5+PSMA6+PSMA7+PSMB1+PSMB2+PSMB3+PSMB4+PSMB5+PSMB6+PSMB7+PSMC1+PSMC2+PSMC3+PSMC4+PSMC5+PSMC6+PSMD1+PSMD11+PSMD12+PSMD13+PSMD14+PSMD2+PSMD3+PSMD4+PSMD6+PSMD7+PSMD8+SEM1 complex inhibits EBNA1+UBC [SIGNOR; PMID 15571818]